Organism: Haemophilus influenzae (strain 86-028NP)

Member: 2-succinyl-5-enolpyruvyl-6-hydroxy-3-cyclohexene-1-carboxylate synthase, gene menD (NTHI0392), UniProt Q4QNQ7, EC 2.2.1.9
  isochorismate + 2-oxoglutarate + H(+) = 5-enolpyruvoyl-6-hydroxy-2-succinyl-cyclohex-3-ene-1-carboxylate + CO2 [RHEA:25593]
  Cofactors: Mg(2+), Mn(2+), thiamine diphosphate
  Evidence for the pathway: by sequence model

Pathway: menaquinone biosynthesis (quinol/quinone metabolism) in Haemophilus influenzae (strain 86-028NP).
